Macrophage foam formation upon APO28-APOBR interaction (Human)
Organism: Homo sapiens
Type: Gene Ontology causal activity model

Steps, upstream to downstream:
1. receptor ligand activity, enabled by APOB [PMID 9633939]
   input: APOBR [PMID 10852956]
   occurs in: extracellular region [PMID 9633939]
   part of: foam cell differentiation [PMID 10852956]
   directly positively regulates (+) step 2 (APOBR lipoprotein particle receptor activity) [PMID 9633939]
2. lipoprotein particle receptor activity, enabled by APOBR [PMID 10852956]
   occurs in: plasma membrane (part of macrophage) [PMID 7619811]
   part of: foam cell differentiation [PMID 15591219]

Gene products: APOB, APOBR